Pathway figure: Toll-like receptor (TLR) signaling
Paper: Innate Immune Cells and Toll-like Receptor–Dependent Responses at the Maternal–Fetal Interface. Andrea Olmos-Ortiz, et al. Int J Mol Sci. 2019 Aug;20(15):3654. PMC6695670, F2
Possible Homo sapiens genes, matched automatically to the figure's text: TLR5, TLR2, TLR4, TLR1, MYD88, TIRAP, TLR10, MAL, TLR6, TBK1, IRAK4, IRAK2, IRF3, TRAF6, TLR3, TLR7, TLR9, TLR8
Possible Mus musculus genes, matched automatically to the figure's text: Tlr5, Tlr2, Tlr1, Myd88, Tirap, Mal, Tlr6, Tbk1, Irak4, Irak2, Traf6, Tlr3, Tlr7, Tlr9, Tlr8

Caption: Toll-like receptor (TLR) signaling. Myeloid differentiation factor 88 (MyD88)-dependent and -independent pathways. The main ligands associated to TLRs are indicated, and required their TLR homo- or hetero-dimerization for its activation. All TLRs, except TLR3, can activate the MyD88-dependent pathway. TIR domain containing Adaptor Protein (TIRAP) is associated to TLR1, TLR2, TLR4 and TLR6 and can activate the MyD88-dependent pathway, which involves the activation in cascade of IL-1 receptor-associated kinase (IRAK)-4, IRAK-1/2, TNF receptor-associated factor (TRAF)-6, the IκB Kinase (IKK) complex and IκB proteins, which results in IκB ubiquitination and degradation. Then, NF-κB can freely translocate to the nucleus and modulate the expression of genes containing NF-κB binding sites. The MyD88-independent pathway is activated only by TLR3 and TLR4 through their association with the TIR Domain-Containing Adapter Protein Inducing IFN-β (TRIF) and the Translocation Associated Membrane Protein (TRAM), which phosphorylates the IKKε-IKKι-TBK1 complex. This finally activates interferon regulatory factor 3 (IRF3), which activates IFN-α and -β transcription, as well as other interferon-induced genes.
